SynGO synapse annotation of Rpl13
Organism: Mus musculus
Type: Gene Ontology causal activity model
Rationale: 14/5/2018 Pim rule: NAS_CPLX_1 rationale: Polyribosomes are present in dendritic spines (PMID:12165474, electron microscopy). RL13 is a generally accepted constituent of the ribosome. No functions of RL13 are known independent from the ribosomal complex. Inference to term 'ribosome (GO:0005840)' part_of 'postsynapse (GO:0098794)' is trivial. C_ref CC: PMID:12165474 (dendritic spine head) P_inf CC: SynGO ID #3139 P_inf CC additional: - Biesemann et al.(2014), PMID:24413018, TableS1, prep:synapse - Bayes et al.(2012), PMID:23071613, TableS1, prep:psd - Takamori et al.(2006), PMID:17110340, TableS1, prep:sv - Collins et al.(2006), PMID:16635246, consensus, prep:psd - Distler et al.(2014), PMID:25211037, Table S1, prep:synapse - Pocklington et al.(2006), PMID:16738568, Table S1, prep:masc-complex Complex membership: RL13 protein is a fixed member of the 60S ribosomal subunit complex. - Shown in crystal structure (PMID:28138070, see Fig.1, name: eL13) - GO annotations to 'structural constituent of ribosome' (ISO and IEA). Experimental description: "In-depth protein profiling of the postsynaptic density from mouse hippocampus using data-independent acquisition proteomics."
Gene products: Rpl13

Annotated activities:
1. activity of Rpl13 [PMID 25211037]
   occurs in: ribosome (part of postsynapse) [PMID 25211037]